Bordbar2011_TissueSpecific-Hepatocyte_MetabolicNetwork (BioModels MODEL1111070001): Glycine, Serine, and Threonine Metabolism
Organism: Homo sapiens
11 reactions and 16 genes.

1. Aminoacetone:oxygen oxidoreductase(deaminating)(flavin-containing) (AACTOOR), EC 1.4.3.21, 1.4.3.4, 1.4.3.6
   Aminoacetone + H2O + O2 => Hydrogen peroxide + Methylglyoxal + Ammonium  (cytoplasm)
   Genes: NM_003734.2

2. 5-aminolevulinate synthase (ALASm), EC 2.3.1.37
   Glycine + H+ + Succinyl-CoA => 5-Amino-4-oxopentanoate + CO2 + Coenzyme A  (mitochondrion)
   Genes: NM_001037967.1 or NM_000032.2 or NM_001037968.1 or NM_001037969.1 or NM_000688.4 or NM_199166.1

3. glycine C-acetyltransferase, mitochondrial (GLYATm), EC 2.3.1.29, 2.3.1.37
   Acetyl-CoA + Glycine <=> L-2-Amino-3-oxobutanoate + Coenzyme A  (mitochondrion)
   Genes: NM_014291.2

4. L-2-amino-3-oxobutanoate decarboxylation, mitochondrial (AOBUTDsm), EC 1.1.1.381
   L-2-Amino-3-oxobutanoate + H+ => Aminoacetone + CO2  (mitochondrion)

5. glycine cleavage system, mitochondrial (GLYCLm), EC 1.4.4.2, 1.8.1.4, 2.1.2.10
   Glycine + Nicotinamide adenine dinucleotide + 5,6,7,8-Tetrahydrofolate => CO2 + 5,10-Methylenetetrahydrofolate + Nicotinamide adenine dinucleotide - reduced + Ammonium  (mitochondrion)
   Genes: NM_000481.2 and NM_000108.3 and NM_004483.3 and NM_000170.1

6. 5,10-Methylenetetrahydrofolate transport, diffusion, mitochondrial (MLTHFtm)
   5,10-Methylenetetrahydrofolate [cytoplasm] <=> 5,10-Methylenetetrahydrofolate [mitochondrion]

7. phosphoserine phosphatase (L-serine) (PSP_L), EC 3.1.3.3
   H2O + O-Phospho-L-serine => Phosphate + L-Serine  (cytoplasm)
   Genes: NM_004577.3

8. sarcosine oxidase (SARCOp)
   H2O + O2 + Sarcosine => Formaldehyde + Glycine + Hydrogen peroxide  (peroxisome)
   Genes: NM_016518.2

9. threonine aldolase (THRA), EC 4.1.2.48, 4.1.2.5
   L-Threonine <=> Acetaldehyde + Glycine  (cytoplasm)

10. glycine N-methyltransferase (GMTR)
   S-Adenosyl-L-methionine + Glycine => S-Adenosyl-L-homocysteine + H+ + Sarcosine  (cytoplasm)
   Genes: NM_018960.4

11. L-threonine deaminase (THRD_L), EC 4.3.1.19
   L-Threonine => 2-Oxobutanoate + Ammonium  (cytoplasm)
   Genes: NM_006843.2